A drug

## Properties
Formula: C25H34N2O3. 2HCl
Exact mass: 482.2103
Mol weight: 483.47

## Efficacy
Antiviral

Name of this drug: Tilorone hydrochloride (USAN)
KEGG drug D06149

## Classification
Anatomical Therapeutic Chemical (ATC) classification > J ANTIINFECTIVES FOR SYSTEMIC USE > J05 ANTIVIRALS FOR SYSTEMIC USE > J05A DIRECT ACTING ANTIVIRALS > J05AX Other antivirals > J05AX19 Tilorone

## Comment
ATC code: J05AX19

## Cross-references
CAS: 27591-69-1
PubChem: 47207807
ChEBI: 147356
LigandBox: D06149
NIKKAJI: J2.199.890G
